Prnd (MGI:MGI:1346999)
Organism: Mus musculus
Type: Gene Ontology causal activity model

Annotated activities:
- Prnd has copper ion binding [direct assay: PMID 12482851]
- Prnd acts causally upstream of or within intracellular copper ion homeostasis [direct assay: PMID 12482851]
- Prnd has protein binding; input Dpp6 [physical interaction: PMID 24225951]